# darolutamide
Type: synthetic organic, approved drug

Targets:
Androgen receptor [AR] (antagonist; pIC50 7.6; human; PMID 26137992)
Androgen receptor [Ar] (antagonist; pKi 8.0; rat; PMID 26137992)